Curated chemical-gene interactions, Comparative Toxicogenomics Database
Organism: Mustela

Interactions in context:
- the compound inhibits the reaction [cyanopindolol binds to ADRB1 protein] (PMID 11815381)

Compound: Atenolol (MeSH D001262)
